Organism: Homo sapiens

Receptors in cell-cell communication lists:
- [this ligand] (Cadherin-4): listed by CellChatDB v2, ConnectomeDB2025, NicheNet v1, NicheNet v2; CDH signalling; cell-cell contact; KEGG: hsa04514; inferred from the human pair; PMID 1712604
- CDH2 (Cadherin-2): listed by ConnectomeDB2025; inferred from the human pair; PMID 10662782
- DLG4 (MAGUK scaffold protein DLG4): listed by NicheNet v1; predicted
- KLRG1 (Killer cell lectin-like receptor subfamily G member 1): listed by ConnectomeDB2025; inferred from the human pair; PMID 16461340
- MTNR1B (Melatonin receptor type 1B): listed by NicheNet v1; predicted

Ligand: CDH4
Protein name: Cadherin-4